(Gal)3(Glc)1(GlcNAc)1(Cer)1 (cpd21530) in ModelSEED biochemistry

KEGG G00038

Formed in:
- UDP-galactose + Lc4Cer <=> UDP + (Gal)3(Glc)1(GlcNAc)1(Cer)1 (rxn39632)
Consumed in:
- GDP-L-fucose + (Gal)3(Glc)1(GlcNAc)1(Cer)1 <=> GDP + Type IB glycolipid (rxn31497)